Ortholog: GMP reductase
KEGG ortholog K00364
Symbol: guaC, GMPR
EC: 1.7.1.7

Reactions catalysed:
IMP + Ammonia + NADP+ <=> GMP + NADPH + H+ (R01134)

Pathways:
Purine metabolism (map00230)
Metabolic pathways (map01100)
Nucleotide metabolism (map01232)

Functional classification:
Enzymes > 1. Oxidoreductases > 1.7  Acting on other nitrogenous compounds as donors > 1.7.1  With NAD+ or NADP+ as acceptor > 1.7.1.7  GMP reductase

Genes in model organisms:
Homo sapiens (human): GMPR, GMPR2
Mus musculus (house mouse): Gmpr2, Gmpr
Caenorhabditis elegans (nematode): gmpr-1
Escherichia coli K-12 MG1655: guaC
Bacillus subtilis subsp. subtilis 168: guaC
Rattus norvegicus (rat): Gmpr, Gmpr2
Danio rerio (zebrafish): gmpr, gmpr2

Cross-references:
COG: COG0516
GO: 0003920

References:
Zhang J et al. Cloning and functional characterization of GMPR2, a novel human guanosine monophosphate reductase, which promotes the monocytic differentiation of HL-60 leukemia cells. J Cancer Res Clin Oncol 129:76-83 (2003) doi:10.1007/s00432-002-0413-7
Saxild HH et al. Definition of the Bacillus subtilis PurR operator using genetic and bioinformatic tools and expansion of the PurR regulon with glyA, guaC, pbuG, xpt-pbuX, yqhZ-folD, and pbuO. J Bacteriol 183:6175-83 (2001) doi:10.1128/JB.183.21.6175-6183.2001
